Members of one enzyme class:

- ABC-type phosphate transporter. phosphate(out) + ATP + H2O = ADP + 2 phosphate(in) + H(+)
- ABC-type phosphonate transporter. phosphonate(out) + ATP + H2O = phosphonate(in) + ADP + phosphate + H(+)
- ABC-type sulfate transporter. sulfate(out) + ATP + H2O = sulfate(in) + ADP + phosphate + H(+)
- ABC-type nitrate transporter. nitrate(out) + ATP + H2O = nitrate(in) + ADP + phosphate + H(+)
- ABC-type molybdate transporter. molybdate(out) + ATP + H2O = molybdate(in) + ADP + phosphate + H(+)
- ABC-type tungstate transporter. tungstate(in) + ATP + H2O = tungstate(out) + ADP + phosphate + H(+)
- arsenite-transporting ATPase. arsenite(in) + ATP + H2O = arsenite(out) + ADP + phosphate + H(+)

These make up enzyme class EC 7.3.2.-: Translocases > Catalysing the translocation of inorganic anions and their chelates > Linked to the hydrolysis of a nucleoside triphosphate.
